Candidate Homo sapiens genes, from OCR of the figure and alias matching: CCND1, CCNE1, CDH2, CDH1

Paper: PMC5548997
Pathway figure: Involvement of BPA, BPS or BPF in the proliferation, EMT, and migration of MCF-7 CV cells via ER-dependent pathway
